# hsa-miR-3136-5p

Organism: Homo sapiens
Source: miRTarBase
Content: experimentally tested microRNA to target interactions; genes are those of the organism named

Weak evidence from HITS-CLIP, PMID 19536157 (6):
MTMR6 VCPIP1 SH2D5 CYP4F11 FKRP RBX1

Weak evidence from HITS-CLIP, PMID 21572407 (1):
TRPV2

Weak evidence from HITS-CLIP, PMID 23824327 (30):
- MAPKAPK5 (MAPK activated protein kinase 5)
- FMO4 (flavin containing dimethylaniline monoxygenase 4)
- MTX3 (metaxin 3)
- BNC2 (basonuclin zinc finger protein 2)
- IL2RA (interleukin 2 receptor subunit alpha)
- DAAM2 (dishevelled associated activator of morphogenesis 2)
- ZNF440 (zinc finger protein 440)
- SMOC1 (SPARC related modular calcium binding 1)
- POLA2 (DNA polymerase alpha 2, accessory subunit)
- AP5M1 (adaptor related protein complex 5 subunit mu 1)
- TRPC4AP (transient receptor potential cation channel subfamily C member 4 associated protein)
- MICALL1 (MICAL like 1)
- DCP2 (decapping mRNA 2)
- RANBP2 (RAN binding protein 2)
- ARHGAP18 (Rho GTPase activating protein 18)
- MED28 (mediator complex subunit 28)
- SLC25A45 (solute carrier family 25 member 45)
- FBXL4 (F-box and leucine rich repeat protein 4)
- SSX5 (SSX family member 5)
- RBBP5 (RB binding protein 5, histone lysine methyltransferase complex subunit)
- KAT6B (lysine acetyltransferase 6B)
- HSPD1 (heat shock protein family D (Hsp60) member 1)
- HYCC2 (hyccin PI4KA lipid kinase complex subunit 2)
- ZNF621 (zinc finger protein 621)
- ZNF106 (zinc finger protein 106)
- UPF3A (UPF3A regulator of nonsense mediated mRNA decay)
- RBM23 (RNA binding motif protein 23)
- IL17REL (interleukin 17 receptor E like)
- EIF4EBP2 (eukaryotic translation initiation factor 4E binding protein 2)
- CHCHD3 (coiled-coil-helix-coiled-coil-helix domain containing 3)

Weak evidence from HITS-CLIP, PMID 24906430 (3):
FEM1A KIAA0040 MCM8

Weak evidence from HITS-CLIP, PMID 28735896 (3):
KREMEN1 CMTM6 MRNIP

Weak evidence from PAR-CLIP, PMID 20371350 (6):
- PIGP (phosphatidylinositol glycan anchor biosynthesis class P)
- RFC5 (replication factor C subunit 5)
- KCTD15 (potassium channel tetramerization domain containing 15)
- SRP9 (signal recognition particle 9)
- FLVCR1 (FLVCR choline and heme transporter 1)
- SKI (SKI proto-oncogene)

Weak evidence from PAR-CLIP, PMID 21572407 (2):
FOXC1 MOB1A

Weak evidence from PAR-CLIP, PMID 22012620 (5):
DBN1 SCD CILK1 PDE4D FEZ2

Weak evidence from PAR-CLIP, PMID 22100165 (10):
AKR7A2 ANTXR2 CADM2 CMTM4 FGF1 NDOR1 ST8SIA5 SULF2 ZNF525 ZNF701

Weak evidence from PAR-CLIP, PMID 22291592 (4):
AKR1B10 DDR2 INO80B ZNF576

Weak evidence from PAR-CLIP, PMID 23446348 (8):
- F8A3 (coagulation factor VIII associated 3)
- F8A2 (coagulation factor VIII associated 2)
- TOMM5 (translocase of outer mitochondrial membrane 5)
- GOLGA8B (golgin A8 family member B)
- MTPN (myotrophin)
- LSM14A (LSM14A mRNA processing body assembly factor)
- CALM2 (calmodulin 2)
- ZNF268 (zinc finger protein 268)

Weak evidence from PAR-CLIP, PMID 23592263 (5):
TSC22D2, YARS1, GOLGA8A, TET3, PANK1

Weak evidence from PAR-CLIP, PMID 24398324 (1):
TXNIP

Weak evidence from PAR-CLIP, PMID 26701625 (5):
- BRD2 (bromodomain containing 2)
- ELFN2 (extracellular leucine rich repeat and fibronectin type III domain containing 2)
- KMT2D (lysine methyltransferase 2D)
- NIBAN2 (niban apoptosis regulator 2)
- SERTAD2 (SERTA domain containing 2)

Weak evidence from PAR-CLIP, PMID 27292025 (2):
- MPRIP (myosin phosphatase Rho interacting protein)
- FBXO33 (F-box protein 33)
